RHEA:48344: an N-acyl-sphingoid base + UDP-alpha-D-galactose = a beta-D-Gal-(1<->1')-ceramide + UDP + H(+)

Left side:
- an N-acyl-sphingoid base [N-acylsphingoid]: CHEBI:83273; formula C4H7NO3R2, charge 0; SMILES [1*][C@@H](O)[C@H](CO)NC([2*])=O
- UDP-alpha-D-galactose [UDP-α-D-galactose(2−)]: CHEBI:66914; formula C15H22N2O17P2, charge -2; SMILES O=c1ccn([C@@H]2O[C@H](COP(=O)([O-])OP(=O)([O-])O[C@H]3O[C@H](CO)[C@H](O)[C@H](O)[C@H]3O)[C@@H](O)[C@H]2O)c(=O)[nH]1
Right side:
- a beta-D-Gal-(1<->1')-ceramide [β-galactosylceramide]: CHEBI:143593; formula C10H17NO8R2, charge 0; SMILES [1*]C(=O)N[C@@H](CO[C@@H]1O[C@H](CO)[C@H](O)[C@H](O)[C@H]1O)[C@@H]([2*])O
- UDP [UDP(3−)]: CHEBI:58223; formula C9H11N2O12P2, charge -3; SMILES O=c1ccn([C@@H]2O[C@H](COP(=O)([O-])OP(=O)([O-])[O-])[C@@H](O)[C@H]2O)c(=O)[nH]1
- H(+) [hydron]: CHEBI:15378; formula H, charge 1; SMILES [H+]
Reaction SMILES (left to right): [1*][C@@H](O)[C@H](CO)NC([2*])=O.O=C1C=CN([C@@H]2O[C@H](COP(=O)([O-])OP(=O)([O-])O[C@H]3O[C@H](CO)[C@H](O)[C@H](O)[C@H]3O)[C@@H](O)[C@H]2O)C(=O)N1>>[1*]C(=O)N[C@@H](CO[C@@H]1O[C@H](CO)[C@H](O)[C@H](O)[C@H]1O)[C@@H]([2*])O.O=C1C=CN([C@@H]2O[C@H](COP(=O)([O-])OP(=O)([O-])[O-])[C@@H](O)[C@H]2O)C(=O)N1.[H+]
Status: approved, chemically balanced.
General form of 2 reaction(s):
- an N-acylsphing-4-enine + UDP-alpha-D-galactose = a beta-D-galactosyl-(1<->1')-N-acylsphing-4-enine + UDP + H(+) (RHEA:13093)
- an N-acylsphing-4-enine + UDP-alpha-D-galactose = N-acyl-D-galactosylsphing-4-enine + UDP + H(+) (RHEA:49596)

Enzymes curated in Swiss-Prot (3 proteins, 3 organisms):
- Homo sapiens (Human): UGT8, 2-hydroxyacylsphingosine 1-beta-galactosyltransferase (Q16880; experimental; PMID:9125199)
- Mus musculus (Mouse): Ugt8, 2-hydroxyacylsphingosine 1-beta-galactosyltransferase (Q64676; by similarity)
- Rattus norvegicus (Rat): Ugt8, 2-hydroxyacylsphingosine 1-beta-galactosyltransferase (Q09426; by similarity)

Literature: PMID:9125199
